# Butobarbital Predicted Metabolism Pathway (SMP0174830, PW176512)

Organism: Homo sapiens
Category: Metabolic

## Proteins
Cytochrome P450 3A4 (CYP3A4, P08684)

## Compounds and other labels in the diagram
Liver

## Summary
Metabolites of Butobarbital are predicted with biotransformer.

## References
PMID 35536252, PMID 11181494, PMID 3460094, PMID 3267210